# PsrA regulon

Organism: Shewanella piezotolerans WP3
Source: RegPrecise 3
Regulator type: Transcription factor
Regulation mode: repressor
Size: 24 genes in 17 operons
Method: comparative genomics reconstruction; positions are relative to the first gene's start codon

Regulated operons:
Operon SO0881-SO0882
  Site: ATTAAAACGTGTGTTTAATT at -175 (score 5.9)
  SO0881 (swp_0761): conserved hypothetical protein
  SO0882 (swp_0762): oxidoreductase, GMC family
Operon SO2935
  Sites: AATTAATCGTTTGTTTAAAA at -86 (score 5.1); TTTAAAACAGCTGTTTACCA at -73 (score 5)
  SO2935 (swp_1930): oxidoreductase, short-chain dehydrogenase/reductase family
Operon etfD
  Site: ATTAAAACACCCGTTTATAG at -76 (score 5.1)
  etfD (swp_5010): electron-transferring-flavoprotein dehydrogenase
Operon echH
  Site: TGTTAAACAGTTGTTTGAAT at -81 (score 5.6)
  echH (swp_0735): enoyl-CoA hydratase/isomerase family protein
Operon fadE3
  Site: ATCTAAACAACCGTTTAAAT at -98 (score 5.8)
  fadE3 (swp_3422): acyl-CoA dehydrogenase
Operon SO0080
  Site: AATCAAACAACCGTTTGAAA at -49 (score 5.8)
  SO0080 (swp_0119): thioesterase superfamily protein
Operon sdhC-sdhD-sdhA-sdhB
  Site: ATTTAAATAAGCGTTTAAAT at -284 (score 5.7)
  sdhC (swp_2955): succinate dehydrogenase, cytochrome b556 subunit
  sdhD (swp_2953): succinate dehydrogenase subunit D
  sdhA (swp_2952): succinate dehydrogenase, flavoprotein subunit
  sdhB (swp_2950): succinate dehydrogenase, iron-sulfur protein
Operon fadD1
  Site: ATTTAAACGCTTGTATGATT at -134 (score 5.5)
  fadD1 (swp_2289): long-chain-fatty-acid--CoA ligase
Operon fadH
  Sites: ATTAAATCACTTGTTTAAAA at -31 (score 5.3); TTTAAAAAGGATGTTTGAAT at -18 (score 5.4)
  fadH (swp_2472): NADP-dependent 2,4-dienoyl-CoA reductase
Operon fadE2
  Site: ATTTAAACATTTGTTTGAAA at -181 (score 5.9)
  fadE2 (swp_2312): oxidoreductase, acyl-CoA dehydrogenase family
Operon fadI-fadJ
  Site: AAACAAACAAGTGTTTAAAA at -154 (score 5.4)
  fadI (swp_3140): fatty oxidation complex, beta subunit
  fadJ (swp_3139): fatty oxidation complex, alpha subunit
Operon fadB-fadA
  Site: ATTCGAACACTCGTTTAAAT at -161 (score 5.5)
  fadB (swp_0035): fatty oxidation complex, alpha subunit
  fadA (swp_0034): fatty oxidation complex, beta subunit
Operon gltA
  Site: ATTTAAACGCTTATTTAAAT at -101 (score 5.7)
  gltA (swp_2957): citrate synthase
Operon fadD2
  Site: ATCTAAACACCTGTTTGATT at -66 (score 5.7)
  fadD2 (swp_3965): long-chain-fatty-acid--CoA ligase
Operon psrA-fadE1
  Site: ATTTAAACGAGTGTTTAAAT at -41 (score 6.2)
  psrA (swp_2385): fatty acid degradation transcriptional regulator, TetR family
  fadE1 (swp_2386): oxidoreductase, acyl-CoA dehydrogenase family
Operon acdH
  Site: ATTGAAACATCTGTTTAAAT at -40 (score 5.9)
  acdH (swp_2502): acyl-CoA dehydrogenase family protein
Operon aceB
  Site: ATTTAAACGACTGTTTAATT at -547 (score 6.1)
  aceB (swp_1433): malate synthase A

Biological process: Fatty acid degradation
Effector: Oleate
Regulator family: TetR
Regulator locus tag: swp_2385
Regulog: PsrA - Shewanellaceae
